Ligand: K02288
Type: synthetic organic

Targets:
1. activin A receptor type 1 [ACVR1] (inhibitor, inhibition; pIC50 9.0; human; PMID 34780900)
2. bone morphogenetic protein receptor type IA [BMPR1A] (inhibitor, inhibition; pIC50 7.5; human; PMID 34780900)